Hypothetical mechanism of ursolic acid against MRSA
The Pleiotropic Antibacterial Mechanisms of Ursolic Acid against Methicillin-Resistant Staphylococcus aureus (MRSA). Chao-Min Wang, et al. Molecules. 2016 Jul;21(7):884. PMC6273082, F5

The hypothetical mechanism of ursolic acid against MRSA. Initially, ursolic acid contacts MRSA and causes a destructive effect on the bacterial membrane. Later on, ursolic acid affects the proteins that are involved in the translation process with translational accuracy. The accumulation of mRNA and misfolded protein leads to an induction of ribonuclease and chaperon subunits. Furthermore, most of the metabolic enzymes involved in glycolysis display a decrease in their relative rate of synthesis upon treatment with ursolic acid. The repression of glycolysis and the pentose phosphate pathway induces the production of PtsI and Crr protein, the bacterial phosphotransferase system (PTS), to mediate the uptake and phosphorylation of carbohydrates and to control the metabolism in response to energy deficiency. Finally, ursolic acid elicits the oxidative response in MRSA. AhpC is induced in order to protect bacterial cells against reactive ursolic acid.
